HSD17B1 (Homo sapiens): relations recorded in Comparative Toxicogenomics Database
Gene-to-gene relations here were derived automatically, often by joining two papers through a shared chemical. They need not mean that one gene acts on the other.

HSD17B1 catalyses a step that follows the step catalysed by AKR1C3 [PMID 16054388, 19010312, 20036328]; ALPP [PMID 1495895, 16054388, 18855374]; CGB3 [PMID 16054388, 18855374, 19541795, 20667998, 21427060, 22429990]; CGB5 [PMID 16054388, 18855374, 19541795, 20667998, 21427060, 22429990]; CGB8 [PMID 16054388, 18855374, 19541795, 20667998, 21427060, 22429990]; CYP17A1 [PMID 15562394, 15640159, 15666818, 15934942, 16030167, 16054388 and 5 more]; CYP19A1 [PMID 2171939, 4370479, 8076586, 9435150, 12568797, 12697717 and 9 more]; CYP2C19 [PMID 9714305, 16054388]; CYP3A7 [PMID 15985487, 16054388, 18855374]; FSHB [PMID 15070871, 16054388, 17028438, 18535249, 18855374, 29273543]; HSD17B12 [PMID 16054388, 16166196, 17280614, 17641292]; HSD17B2 [PMID 16054388, 18855374]; HSD17B4 [PMID 16054388, 18855374]; HSD17B7 [PMID 16054388, 18855374]; IGF2 [PMID 16054388, 18855374, 24055520]; IL6 [PMID 16054388, 18855374]; SHBG [PMID 16054388, 16926255, 18855374]; STS [PMID 2668275, 6957717, 12943747, 16054388, 18855374]; TGFB1 [PMID 16054388, 18635743]; TNF [PMID 16030167, 16054388, 18855374].
HSD17B1 catalyses a step that precedes the step catalysed by ABCB1 [PMID 15290871, 16054388]; ABCC3 [PMID 16054388, 18855374, 35066093]; AKR1C3 [PMID 16054388, 19010312, 20036328]; CGB3 [PMID 16054388, 22429990]; CGB5 [PMID 16054388, 22429990]; CGB8 [PMID 16054388, 22429990]; COMT [PMID 16054388, 18855374, 22285433]; CYP19A1 [PMID 9435150, 16024248, 16030167, 16054388, 16397352, 16569475 and 3 more]; CYP1A1 [PMID 10910964, 11186135, 15142886, 15377160, 15507517, 15805301 and 5 more]; CYP1A2 [PMID 10910964, 15961252, 16054388, 16790556, 18855374]; CYP1B1 [PMID 10910964, 11074351, 15142886, 15285606, 15377160, 15507517 and 7 more]; CYP2C19 [PMID 9714305, 16054388]; CYP3A4 [PMID 2271712, 9047321, 9714305, 15845858, 16054388, 16790556 and 1 more]; CYP3A5 [PMID 15845858, 16054388]; CYP3A7 [PMID 15845858, 15937338, 15985487, 16041241, 16054388]; CYP7B1 [PMID 10588945, 16054388]; DHRS11 [PMID 16054388, 18855374, 30926317]; FLG [PMID 16054388, 18855374, 30245359]; FSHB [PMID 15781295, 16054388, 17028438, 18401014, 18535249, 18635743 and 7 more]; HADH [PMID 10600649, 16054388, 18855374]; HSD17B12 [PMID 16054388, 16166196, 17280614, 17641292]; HSD17B2 [PMID 16054388, 18855374]; HSD17B4 [PMID 16054388, 18855374]; HSD17B7 [PMID 16054388, 18855374]; HSD3B1 [PMID 15261307, 16054388].
HSD17B1 catalyses a step that precedes the step catalysed by IGF2 [PMID 16054388, 24055520]; PAEP [PMID 16054388, 17649829, 18855374]; PRL [PMID 2948424, 16054388]; SULT1A1 [PMID 11181495, 16054388, 16517757, 17433394, 18855374]; SULT1A3 [PMID 11181495, 16054388, 18855374]; SULT1E1 [PMID 8185618, 11301044, 11535246, 12943747, 16054388, 18161906 and 3 more]; SULT2A1 [PMID 10623578, 10752640, 14570759, 16054388, 19646966, 20102295 and 4 more]; SULT2B1 [PMID 9799594, 16054388]; TGFB1 [PMID 16054388, 18635743]; UGT1A1 [PMID 15117964, 15472229, 15593333, 15769885, 16051636, 16054388 and 7 more]; UGT1A10 [PMID 15117964, 15472229, 16054388, 18855374]; UGT1A3 [PMID 15117964, 15472229, 16054388, 18855374, 30776358]; UGT1A7 [PMID 15117964, 15502008, 16054388, 18855374]; UGT1A8 [PMID 15117964, 15472229, 16054388, 17898154, 18855374]; UGT1A9 [PMID 15472229, 16054388, 18855374]; UGT2B7 [PMID 15472229, 16051636, 16054388, 17898154, 18855374].
HSD17B1 changes the state of ABCG5 [PMID 16054388, 17055487]; ABCG8 [PMID 16054388, 17055487]; ACYP1 [PMID 16054388, 18855374, 27156127]; ADORA1 [PMID 16054388, 18855374, 19698761]; AGR2 [PMID 16054388, 18855374, 20531310]; AGT [PMID 16054388, 18855374, 19698761]; AHR [PMID 15026081, 16054388, 16489025, 16675542, 18855374, 20436506 and 4 more]; AICDA [PMID 16054388, 18855374, 19139166]; AKT1 [PMID 16054388, 18855374, 19435893]; APP [PMID 12182891, 16054388, 18855374]; AR [PMID 12676605, 14565775, 14751673, 15597887, 15994348, 16054388 and 9 more]; ARF6 [PMID 16054388, 18855374, 27156127]; ARNT [PMID 16054388, 16675542, 18855374, 22071320, 22235307, 24299737]; ATP4A [PMID 16054388, 18855374, 27156127]; BECN1 [PMID 16054388, 18855374, 21034808]; BID [PMID 12574206, 16054388, 16413991, 18855374, 19095654, 31278978]; BLOC1S1 [PMID 16054388, 18855374, 29389661, 32088792]; BRCA1 [PMID 16054388, 16417649, 16489025, 18855374, 20631324]; BRD8 [PMID 16054388, 18855374, 29389661, 32088792]; BTRC [PMID 16054388, 18855374, 26990689]; C2CD3 [PMID 16054388, 18855374, 27156127]; CACNA1E [PMID 16054388, 18855374, 23197648]; CACNB3 [PMID 16054388, 18855374, 23197648]; CAD [PMID 16054388, 16675542, 18855374]; CAPN1 [PMID 16054388, 18855374, 24440569].
HSD17B1 changes the state of CARM1 [PMID 16054388, 18855374, 20360387]; CASP3 [PMID 15615701, 16054388, 18855374, 19095654, 19347870, 21732360 and 3 more]; CASP9 [PMID 16054388, 18855374, 33484789]; CATSPERE [PMID 16054388, 18855374, 27156127]; CBX3 [PMID 16054388, 18855374, 27156127]; CCDC158 [PMID 16054388, 18855374, 27156127]; CCDC47 [PMID 16054388, 18855374, 27156127]; CCL2 [PMID 10614622, 16054388, 18855374]; CCN5 [PMID 16054388, 18855374, 29389661]; CCND1 [PMID 9705214, 16054388, 18855374, 19838210]; CCNE1 [PMID 16054388, 18855374, 23624423]; CCNG2 [PMID 16054388, 18855374, 22596188]; CD58 [PMID 16054388, 18855374, 27156127]; CDC14A [PMID 16054388, 18855374, 27156127]; CDK2 [PMID 9705214, 16054388, 18855374]; CDK4 [PMID 9705214, 16054388, 18855374]; CDKN1A [PMID 9705214, 16054388, 18855374, 20696891, 23684557]; CEBPB [PMID 16054388, 17395694, 18855374]; CHD9 [PMID 16054388, 18855374, 29389661]; CHRNA3 [PMID 11711029, 16054388, 18855374]; CHRNA4 [PMID 11517245, 16054388, 18855374]; CHRNB2 [PMID 11517245, 16054388, 18855374]; CHRNB4 [PMID 11711029, 16054388, 18855374]; CNOT1 [PMID 16054388, 18855374, 29389661]; COG3 [PMID 16054388, 18855374, 27156127].
HSD17B1 changes the state of COMT [PMID 16054388, 18855374, 30684530]; CREBBP [PMID 16054388, 16417649, 17872375, 18855374, 19620290, 19698761 and 6 more]; CTNNB1 [PMID 16054388, 18855374, 26990689, 27156127]; CTSD [PMID 2278856, 7498097, 7909315, 8384872, 8385571, 16054388 and 4 more]; CXCL12 [PMID 16054388, 18855374, 20549624]; CXCL8 [PMID 16054388, 16517565, 18855374, 19401270, 27239218]; CYC1 [PMID 16054388, 18855374, 27156127]; CYP19A1 [PMID 16039845, 16054388]; CYP1A1 [PMID 15026081, 15837795, 15964790, 16054388, 16675542, 18855374 and 3 more]; CYP1A2 [PMID 16054388, 27966929]; CYP1B1 [PMID 16054388, 18855374, 19563207, 22071320, 24299737, 27966929]; CYP2A6 [PMID 16054388, 17646279, 18855374]; CYP2C9 [PMID 16054388, 18855374, 21768169]; CYP3A4 [PMID 9047321, 16054388, 18855374, 27966929]; DEK [PMID 16054388, 18855374, 23071688]; DHRS9 [PMID 16054388, 18855374, 20404318]; DHX30 [PMID 16054388, 18855374, 29389661]; DNAJA3 [PMID 16054388, 18855374, 27156127]; DNAJB11 [PMID 16054388, 18855374, 27156127]; DNMT1 [PMID 16054388, 18855374, 20631324, 32986415]; DNMT3B [PMID 16054388, 18855374, 30684530]; DYSF [PMID 16054388, 18855374, 27156127]; E2F1 [PMID 16054388, 18855374, 28880708]; EDN1 [PMID 16054388, 18855374, 21795739]; EFHD2 [PMID 16054388, 18855374, 27156127].
HSD17B1 changes the state of EFR3A [PMID 16054388, 18855374, 27156127]; EGFR [PMID 16054388, 18855374, 31468104]; EIF2S1 [PMID 16054388, 18855374, 27156127]; ENAH [PMID 16054388, 18855374, 27156127]; EP300 [PMID 16054388, 16489025, 18855374, 23665804, 24771768, 25088689 and 5 more]; ESR1 [PMID 8858116, 9048584, 9168004, 9391166, 9439733, 9460653 and 204 more]; ESR2 [PMID 8650195, 9492041, 10619402, 10964929, 11014220, 11258963 and 63 more]; ESRRG [PMID 16054388, 18855374, 22935422]; EZH2 [PMID 16054388, 18855374, 25088689]; FAS [PMID 16054388, 18855374, 19139166]; FHL2 [PMID 15666801, 16054388, 18855374]; FLNC [PMID 16054388, 18855374, 27156127]; FLT1 [PMID 16054388, 18855374, 19828145]; FOS [PMID 16054388, 17157789, 18855374, 25969534]; FOXM1 [PMID 16054388, 18855374, 20208560]; FOXO1 [PMID 16054388, 18855374, 21768169]; G6PC1 [PMID 16054388, 18855374, 21768169]; GH1 [PMID 15772906, 16054388, 18855374]; GIPC1 [PMID 16054388, 18855374, 27156127]; GLUD1 [PMID 16054388, 18855374, 27156127]; GNA12 [PMID 16054388, 18855374, 27156127]; GNAQ [PMID 16054388, 18855374, 23665804, 27156127, 29389661, 32088792]; GNB3 [PMID 16054388, 18855374, 27156127]; GNRH1 [PMID 10566683, 16054388, 18855374]; GPC4 [PMID 16054388, 18855374, 27156127].
HSD17B1 changes the state of GPER1 [PMID 16054388, 17088055, 18855374, 21300668, 25616260, 28858478 and 1 more]; GPS2 [PMID 16054388, 18855374, 19858209]; GREB1 [PMID 16054388, 18855374, 20068169, 20846786, 23019147, 23583297 and 3 more]; GSK3B [PMID 16054388, 18855374, 26990689]; GSN [PMID 16054388, 18855374, 29389661]; H1-3 [PMID 16054388, 18855374, 27156127]; H19 [PMID 16054388, 17962382, 18855374]; HDAC1 [PMID 16054388, 16489025, 18855374, 30684530]; HELZ2 [PMID 16054388, 18855374, 29389661, 32088792]; HNF4A [PMID 16054388, 18855374, 21768169]; HOXA10 [PMID 15236964, 15890768, 16054388, 18855374]; HOXB9 [PMID 16054388, 18855374, 27182052]; HOXC6 [PMID 16054388, 18855374, 25725483]; HR [PMID 16054388, 18855374, 29389661]; HSD11B1 [PMID 16054388, 18855374, 25526675]; HSD17B10 [PMID 16054388, 18855374, 27156127]; HSD17B2 [PMID 16054388, 18855374, 21972996]; HSDL2 [PMID 16054388, 18855374, 25526675]; HSF2 [PMID 16054388, 17395694, 18855374]; HSPA7 [PMID 16054388, 18855374, 27156127]; HSPB1 [PMID 11174852, 16054388, 18855374, 19698761]; HSPB8 [PMID 16054388, 18855374, 22071320, 31614463]; HSPH1 [PMID 16054388, 18855374, 31614463]; HTR1A [PMID 16054388, 18855374, 21990073]; IDH3A [PMID 16054388, 18855374, 27156127].
HSD17B1 changes the state of IGF1 [PMID 15809018, 16054388, 17872375, 18855374, 19920132]; IGF1R [PMID 16024245, 16054388, 18855374, 19815064, 23094148]; IGF2 [PMID 16037384, 16054388, 18855374]; IGFBP1 [PMID 16054388, 18855374, 20085912]; IGFBP2 [PMID 15809018, 16054388, 18855374]; IGFBP3 [PMID 15809018, 16054388, 16368782, 18855374]; IL11 [PMID 16054388, 18855374, 20074812]; IL12A [PMID 16054388, 18855374, 20130130]; IL12B [PMID 16054388, 18855374, 20130130]; IL1B [PMID 16054388, 16934544, 18855374]; IL1RN [PMID 16054388, 16934544, 18855374]; IL6 [PMID 12538720, 15528032, 15983630, 16054388, 17266178, 17532054 and 5 more]; ILK [PMID 16054388, 18855374, 29389661, 32088792]; INF2 [PMID 16054388, 18855374, 27156127]; INHBA [PMID 16054388, 17636213, 18855374]; IRS1 [PMID 16054388, 18855374, 19435893]; ITGB3BP [PMID 16054388, 18855374, 29389661]; JMJD1C [PMID 16054388, 18855374, 29389661]; JPT2 [PMID 16054388, 18855374, 27156127]; JUN [PMID 16054388, 17088408, 17395694, 18855374, 25969534]; JUND [PMID 16054388, 18855374, 23019147]; KARS1 [PMID 16054388, 18855374, 27156127]; KAT2B [PMID 16054388, 18855374, 24771768]; KAT5 [PMID 16054388, 18855374, 29389661, 32088792]; KHDRBS2 [PMID 16054388, 18855374, 27156127].
HSD17B1 changes the state of KLK3 [PMID 15950459, 16054388, 18855374]; KLRC1 [PMID 16054388, 17962382, 18855374]; KLRC3 [PMID 16054388, 17395694, 18855374]; KMT2B [PMID 16054388, 18855374, 29389661]; KMT2C [PMID 16054388, 18855374, 25088689, 25725483, 27182052]; KMT2D [PMID 16054388, 18855374, 25088689, 32088792]; KRT19 [PMID 16054388, 18855374, 20160136]; KRT28 [PMID 16054388, 18855374, 27156127]; KRT33B [PMID 16054388, 18855374, 27156127]; L1CAM-AS1 [PMID 16054388, 18855374, 27156127]; LCN2 [PMID 16054388, 18855374, 19698761]; LCOR [PMID 16054388, 18855374, 23665804, 29389661, 32088792]; LHB [PMID 909588, 3299987, 16054388, 16614383, 17629525, 18855374]; LHX4 [PMID 16054388, 18855374, 31614463]; LLGL2 [PMID 16054388, 17962382, 18855374]; LMNB2 [PMID 16054388, 18855374, 27156127]; LRRFIP1 [PMID 16054388, 18855374, 27156127]; MAGOH [PMID 16054388, 18855374, 27156127]; MAP4K3 [PMID 16054388, 18855374, 23019147]; MBD2 [PMID 16054388, 18855374, 20631324, 30684530]; MED1 [PMID 15650019, 16054388, 18855374, 29389661, 32088792]; MED25 [PMID 16054388, 18855374, 27273787]; MEN1 [PMID 16054388, 18855374, 29389661]; MGMT [PMID 16054388, 18855374, 29389661]; MIR21 [PMID 16054388, 25969534].
HSD17B1 changes the state of MIR34B [PMID 16054388, 18855374, 22113133]; MMP1 [PMID 16054388, 17157789, 18855374]; MMP2 [PMID 16054388, 18855374, 36142876]; MMP3 [PMID 16009159, 16054388, 18855374]; MMP7 [PMID 16009159, 16054388, 18855374]; MMP9 [PMID 16054388, 18855374, 20951759]; MT-ATP6 [PMID 16054388, 18855374, 21034808]; MTA1 [PMID 16054388, 18855374, 29389661]; MYC [PMID 16054388, 17157789, 18855374, 19698761, 23071688]; MYH10 [PMID 16054388, 16901965, 18855374]; N4BP3 [PMID 16054388, 18855374, 27156127]; NCOA1 [PMID 10964929, 15236964, 15650019, 16054388, 16489025, 16819505 and 13 more]; NCOA2 [PMID 10964929, 15084758, 16054388, 17395694, 17872375, 18855374 and 8 more]; NCOA3 [PMID 16054388, 17157789, 17395694, 17872375, 17910454, 18855374 and 11 more]; NCOA6 [PMID 16054388, 18855374, 23665804, 29389661, 32088792]; NCOR1 [PMID 16054388, 17157789, 17872375, 18855374, 19698761, 19858209 and 4 more]; NCOR2 [PMID 16054388, 18855374, 19698761]; NDUFS3 [PMID 16054388, 18855374, 27156127]; NELFB [PMID 16054388, 18855374, 23665804, 29389661, 32088792]; NEMF [PMID 16054388, 18855374, 27156127]; NFKB1 [PMID 10614622, 16054388, 18855374]; NFKBIB [PMID 16054388, 18855374, 29389661, 32088792]; NKD1 [PMID 16054388, 17962382, 18855374]; NMNAT1 [PMID 16054388, 18855374, 24771768]; NOTCH1 [PMID 16054388, 18855374, 19838210].
HSD17B1 changes the state of NR0B1 [PMID 16054388, 18855374, 29389661, 32088792]; NR0B2 [PMID 16054388, 18855374, 29389661, 32088792]; NR1I2 [PMID 15650019, 16054388, 16054614, 18855374, 21291553, 22223399 and 1 more]; NR1I3 [PMID 16054388, 18855374, 21768169]; NR3C1 [PMID 16054388, 18855374, 23183181]; NRBF2 [PMID 16054388, 18855374, 29389661]; NRIP1 [PMID 16054388, 18855374, 22071320, 23383871, 23665804, 29389661 and 1 more]; NSD1 [PMID 16054388, 18855374, 29389661, 32088792]; NTPCR [PMID 16054388, 18855374, 27156127]; P2RX4 [PMID 16054388, 18855374, 27156127]; PABPN1 [PMID 16054388, 18855374, 27156127]; PAK6 [PMID 16054388, 18855374, 29389661, 32088792]; PAPSS1 [PMID 16054388, 18855374, 27156127]; PARP1 [PMID 16054388, 18855374, 21732360, 21990073]; PCK1 [PMID 16054388, 18855374, 21768169]; PDGFA [PMID 15866426, 16054388, 18855374]; PDGFB [PMID 15866426, 16054388, 18855374]; PDK3 [PMID 16054388, 18855374, 27156127]; PELP1 [PMID 16054388, 18855374, 23665804, 29389661, 32088792]; PGAM4 [PMID 16054388, 18855374, 27156127]; PGR [PMID 7414049, 8812239, 16054388, 18855374, 25752796]; PHB2 [PMID 16054388, 18855374, 18997820]; PIAS1 [PMID 15666801, 16054388, 18855374]; PLAT [PMID 3119194, 16054388, 18855374]; PLEKHG3 [PMID 16054388, 18855374, 27156127].
HSD17B1 changes the state of PNRC1 [PMID 16054388, 18855374, 29389661, 32088792]; PNRC2 [PMID 16054388, 18855374, 23665804]; POLR2A [PMID 16054388, 18855374, 25725483, 27182052]; POU5F1 [PMID 16054388, 18855374, 22132214, 27551335]; PPARA [PMID 16054388, 18855374, 29134746]; PPARGC1A [PMID 16054388, 18855374, 29389661, 32088792]; PPARGC1B [PMID 16054388, 18855374, 29389661]; PPRC1 [PMID 16054388, 18855374, 23665804, 29389661, 32088792]; PRAME [PMID 16054388, 18855374, 23665804, 29389661, 32088792]; PRKCE [PMID 16054388, 18855374, 31614463]; PRL [PMID 3141044, 9112368, 10652244, 12030773, 15811834, 15950373 and 13 more]; PROX1 [PMID 16054388, 18855374, 29389661, 32088792]; PSME3 [PMID 16054388, 18855374, 27156127]; PTGS2 [PMID 16054388, 17872375, 18855374]; PTHLH [PMID 9790998, 16054388, 18855374]; PTK2 [PMID 9860891, 11335189, 11583108, 11875334, 12387416, 12402979 and 53 more]; PUF60 [PMID 16054388, 18855374, 27156127]; RABEP1 [PMID 16054388, 18855374, 27156127]; RB1 [PMID 16054388, 18855374, 28880708]; RBBP7 [PMID 16054388, 18855374, 27156127]; RBL2 [PMID 16054388, 18855374, 29389661]; RCOR1 [PMID 16054388, 18855374, 24771768]; RELA [PMID 10614622, 16054388, 18855374, 24771768]; RFFL [PMID 16054388, 18855374, 27156127]; RORA [PMID 16054388, 18855374, 21359227].
HSD17B1 changes the state of SCAND1 [PMID 16054388, 18855374, 32088792]; SEMG1 [PMID 16054388, 18855374, 27156127]; SERPINB9 [PMID 14617632, 16054388, 18855374]; SF1 [PMID 16054388, 18855374, 27156127]; SHBG [PMID 15081833, 15556074, 16054388, 18855374, 25349334]; SHC1 [PMID 16024245, 16054388, 18855374, 23094148]; SIN3A [PMID 16054388, 18855374, 19620290]; SIRT1 [PMID 16054388, 18855374, 24771768]; SIRT2 [PMID 16054388, 18855374, 24771768]; SLC25A1 [PMID 16054388, 18855374, 27156127]; SLC30A9 [PMID 16054388, 18855374, 23665804, 29389661]; SMC4 [PMID 16054388, 18855374, 27156127]; SMPDL3B [PMID 16054388, 18855374, 27156127]; SMYD1 [PMID 16054388, 18855374, 27156127]; SNRPF [PMID 16054388, 18855374, 27156127]; SOCS3 [PMID 16054388, 16055089, 18855374]; SORBS1 [PMID 16054388, 18855374, 27156127]; SP1 [PMID 16054388, 16675542, 17088408, 18855374, 23733894]; SPAG1 [PMID 16054388, 18855374, 27156127]; SPATA13 [PMID 16054388, 17962382, 18855374]; SPTB [PMID 16054388, 18855374, 27156127]; SRA1 [PMID 16054388, 18855374, 34499926]; SRC [PMID 16054388, 18855374, 31468104]; SRPRB [PMID 16054388, 18855374, 27156127]; STUB1 [PMID 16037132, 16054388, 18855374].
HSD17B1 changes the state of SULT1E1 [PMID 16054388, 18855374, 23959441]; SULT2A1 [PMID 16054388, 24059442]; TFF1 [PMID 8168101, 14617632, 16054388, 16972788, 17157789, 17872378 and 11 more]; TFF2 [PMID 16054388, 18855374, 20696891]; TGFB1 [PMID 16054388, 16403803, 18855374]; TGFB1I1 [PMID 16054388, 18855374, 29389661]; THEM6 [PMID 16054388, 18855374, 27156127]; THRAP3 [PMID 16054388, 18855374, 27156127]; THRB [PMID 16054388, 33049310]; TMEM121B [PMID 16054388, 17962382, 18855374, 20404318]; TMEM205 [PMID 16054388, 18855374, 27156127]; TNF [PMID 15866426, 16054388, 18855374, 27239218, 32328699]; TOMM70 [PMID 16054388, 18855374, 27156127]; TP53 [PMID 16054388, 18855374, 22113133]; TRAF6 [PMID 16054388, 18855374, 29625166]; TRERF1 [PMID 16054388, 18855374, 29389661]; TRIM2 [PMID 16054388, 18855374, 27156127]; TRIM24 [PMID 16054388, 18855374, 32088792]; TRIP4 [PMID 16054388, 18855374, 32088792]; TRRAP [PMID 16054388, 18855374, 23665804, 32088792]; TSC22D3 [PMID 16054388, 18855374, 23183181]; TSFM [PMID 16054388, 18855374, 27156127]; TSKU [PMID 16054388, 18855374, 22071320]; TTF1 [PMID 16054388, 18855374, 19698761]; TUBB2A [PMID 16054388, 18855374, 27156127].
HSD17B1 changes the state of TXNRD1 [PMID 16054388, 18855374, 23665804, 29389661, 32088792]; UBE2I [PMID 15666801, 16054388, 18855374]; UBE3A [PMID 16054388, 18855374, 23665804, 29389661]; VDR [PMID 16054388, 17088408, 18855374]; VEGFA [PMID 16054388, 17289903, 18252963, 18855374, 19828145, 30851587]; VIM [PMID 16054388, 18855374, 27156127]; WIPI1 [PMID 16054388, 18855374, 29389661, 32088792]; WWC1 [PMID 16054388, 18855374, 31614463]; XBP1 [PMID 16054388, 18855374, 20068169, 25721606]; ZNHIT3 [PMID 16054388, 18855374, 29389661, 32088792].
HSD17B1 controls consumption of 17alpha-hydroxypregnenolone [PMID 16054388]; 17beta-estradiol [PMID 12697717, 12943747, 16054388, 19027824]; androgen [PMID 16054388, 18855374]; androst-5-ene-3beta,17beta-diol [PMID 16054388]; dehydroepiandrosterone [PMID 16054388]; estrone [PMID 12943747, 16054388, 18855374, 21232530].
HSD17B1 controls production of 17beta-estradiol [PMID 12943747, 16054388, 18855374]; androst-5-ene-3beta,17beta-diol [PMID 16054388]; dehydroepiandrosterone [PMID 16054388]; estrone [PMID 12697717, 12943747, 16054388, 19027824].
HSD17B1 has its expression controlled by MT2A [PMID 12858341].
HSD17B1 is affected by 17beta-estradiol [PMID 12858341, 31119341]; 2,2',4,4'-Tetrabromodiphenyl ether [PMID 18248924]; 2,4-dibromophenol [PMID 17447562]; 2,6-dibromophenol [PMID 17447562]; 2-bromophenol [PMID 17447562]; 3,3',4,4',5-pentachlorobiphenyl [PMID 25433332]; 3,3',5,5'-tetrabromobisphenol A [PMID 31675489]; 4-bromophenyl 2,4-dibromophenyl ether [PMID 18248924]; 8-Br-cAMP [PMID 18815356, 21273127]; 9,9-bis(4-hydroxyphenyl)fluorene [PMID 35987080]; 9-cis-retinoic acid [PMID 16513093]; Copper [PMID 34871762]; DDT [PMID 12858341]; Enterolactone [PMID 15876411]; Finrozole [PMID 23402939]; HT-2 toxin [PMID 22982764]; Monobutylphthalate [PMID 28381288]; Nicotine [PMID 30959089]; Resveratrol [PMID 23557933]; aflatoxin B1 [PMID 23402939]; all-trans-retinoic acid [PMID 11245337, 16249480, 16513093, 23724009, 23830798]; aminoglutethimide [PMID 16935330]; aristolochic acid A [PMID 33212167]; benzo[a]pyrene diol epoxide I [PMID 20382639]; benzofurans [PMID 17447562].
HSD17B1 is affected by beta-naphthoflavone [PMID 32858204]; bifenthrin [PMID 24938463]; bis(2-ethylhexyl) phthalate [PMID 31163220]; bisphenol A [PMID 21273127, 25181051, 26746108, 30675821, 30816183, 31369804 and 5 more]; bucladesine [PMID 35987080]; colforsin daropate hydrochloride [PMID 16935330, 20726872, 22446829]; coumarin [PMID 21232530]; cyhexatin [PMID 16513093]; diethylstilbestrol [PMID 12858341, 36653537]; dutasteride [PMID 17636412]; ethylparaben [PMID 37690743]; fentin chloride [PMID 16513093]; fentin hydroxide [PMID 16513093]; flame retardant [PMID 17447562, 18248924]; formaldehyde [PMID 20655997]; formestane [PMID 15876411]; fulvestrant [PMID 34537452]; genistein [PMID 15876411, 16023337]; iron dichloride [PMID 35984750]; methoxychlor [PMID 12858341, 21514315]; methylmercury chloride [PMID 28001369]; metyrapone [PMID 16935330]; naphthalenes [PMID 18950679]; paracetamol [PMID 33098425, 33387578]; perflubron [PMID 25871633].
HSD17B1 is affected by perfluorooctane-1-sulfonic acid [PMID 23074026]; perfluorooctanoic acid [PMID 35548680]; silicon dioxide [PMID 25895662]; sunitinib [PMID 31533062]; tributylstannane [PMID 16513093]; trichostatin A [PMID 24935251]; urethane [PMID 28818685]; valproic acid [PMID 19566492, 20726872, 24383497, 25979313, 29154799].